Curated chemical-gene interactions, Comparative Toxicogenomics Database (part 2 of 2)
Organism: Homo sapiens

- [the compound co-treated with bisphenol A] results in increased expression of MLH1 mRNA (PMID 36235125)
- [the compound metabolite co-treated with bisphenol A] results in increased expression of MLH1 mRNA (PMID 36235125)
- the compound results in decreased expression of and results in decreased activity of MMP2 protein (PMID 30431227)
- the compound inhibits the reaction [Tetradecanoylphorbol Acetate results in increased activity of MMP9 protein] (PMID 25866363)
- the compound inhibits the reaction [Tetradecanoylphorbol Acetate results in increased expression of and results in increased secretion of MMP9 protein] (PMID 25866363)
- the compound inhibits the reaction [Tetradecanoylphorbol Acetate results in increased expression of MMP9 mRNA] (PMID 25866363)
- the compound results in decreased expression of and results in decreased activity of MMP9 protein (PMID 30431227)
- [the compound metabolite co-treated with bisphenol A] results in increased expression of MSH2 mRNA (PMID 36235125)
- [the compound co-treated with bisphenol A] results in increased expression of MYOD1 mRNA (PMID 36235125)
- [the compound metabolite co-treated with bisphenol A] results in increased expression of MYOD1 mRNA (PMID 36235125)
- [the compound co-treated with bisphenol A] results in increased expression of NF1 mRNA (PMID 36235125)
- [the compound metabolite co-treated with bisphenol A] results in increased expression of NF1 mRNA (PMID 36235125)
- [the compound co-treated with Paraquat] results in increased expression of NFE2L2 protein (PMID 24561720)
- the compound results in increased expression of and affects the localization of NFE2L2 protein (PMID 24561720)
- [the compound co-treated with bisphenol A] results in increased expression of NFKB1 mRNA (PMID 36235125)
- [the compound metabolite co-treated with bisphenol A] results in increased expression of NFKB1 mRNA (PMID 36235125)
- [Paraquat co-treated with the compound] results in increased expression of NQO1 mRNA (PMID 24561720)
- the compound inhibits the reaction [Pyruvaldehyde results in increased cleavage of PARP1 protein] (PMID 31254498)
- [the compound co-treated with bisphenol A] results in increased expression of PCNA mRNA (PMID 36235125)
- [the compound metabolite co-treated with bisphenol A] results in increased expression of PCNA mRNA (PMID 36235125)
- [the compound co-treated with bisphenol A] results in increased expression of PIDD1 mRNA (PMID 36235125)
- [the compound metabolite co-treated with bisphenol A] results in increased expression of PIDD1 mRNA (PMID 36235125)
- [the compound co-treated with bisphenol A] results in increased expression of PPM1D mRNA (PMID 36235125)
- [the compound metabolite co-treated with bisphenol A] results in increased expression of PPM1D mRNA (PMID 36235125)
- [the compound co-treated with bisphenol A] results in increased expression of PRKCA mRNA (PMID 36235125)
- the compound inhibits the reaction [Tetradecanoylphorbol Acetate affects the localization of PRKCA protein] (PMID 25866363)
- [the compound metabolite co-treated with bisphenol A] results in increased expression of PRKCA mRNA (PMID 36235125)
- the compound inhibits the reaction [Tetradecanoylphorbol Acetate affects the localization of PRKCB protein] (PMID 25866363)
- the compound inhibits the reaction [Tetradecanoylphorbol Acetate affects the localization of PRKCG protein] (PMID 25866363)
- [the compound metabolite co-treated with bisphenol A] results in increased expression of PTEN mRNA (PMID 36235125)
- the compound inhibits the reaction [Trichloroethylene results in increased expression of PTGS2 protein] (PMID 25855085)
- [the compound metabolite co-treated with bisphenol A] results in increased expression of PTTG1 mRNA (PMID 36235125)
- [the compound metabolite co-treated with bisphenol A] results in increased expression of RB1 mRNA (PMID 36235125)
- the compound inhibits the reaction [Trichloroethylene results in increased expression of RELA protein] (PMID 25855085)
- [the compound co-treated with bisphenol A] results in increased expression of RPRM mRNA (PMID 36235125)
- [the compound metabolite co-treated with bisphenol A] results in increased expression of RPRM mRNA (PMID 36235125)
- [the compound co-treated with bisphenol A] results in increased expression of SESN2 mRNA (PMID 36235125)
- [the compound metabolite co-treated with bisphenol A] results in increased expression of SESN2 mRNA (PMID 36235125)
- the compound binds to and results in decreased activity of SI protein (PMID 24412302)
- [the compound metabolite co-treated with bisphenol A] results in increased expression of SIAH1 mRNA (PMID 36235125)
- [the compound co-treated with bisphenol A] results in increased expression of SIRT1 mRNA (PMID 36235125)
- [the compound metabolite co-treated with bisphenol A] results in increased expression of SIRT1 mRNA (PMID 36235125)
- the compound inhibits the reaction [SLC16A1 protein results in increased uptake of Benzoic Acid] (PMID 17976262)
- the compound inhibits the reaction [SLC2A1 protein affects the transport of Glucose] (PMID 14642735)
- the compound inhibits the reaction [SLC5A1 protein results in increased uptake of methylglucoside] (PMID 17495124)
- the compound inhibits the reaction [SLCO1B1 protein results in increased import of Sulfobromophthalein] (PMID 22394605)
- the compound inhibits the reaction [SLCO1B3 protein results in increased import of Sulfobromophthalein] (PMID 22394605)
- [the compound metabolite co-treated with bisphenol A] results in decreased expression of STAT1 mRNA (PMID 36235125)
- Mefenamic Acid inhibits the reaction [SULT1A1 protein results in increased sulfation of the compound] (PMID 11181495)
- SULT1A3 protein results in increased sulfation of the compound (PMID 11181495)
- [the compound metabolite co-treated with bisphenol A] results in decreased expression of TADA3 mRNA (PMID 36235125)
- [the compound co-treated with bisphenol A] results in increased expression of TNF mRNA (PMID 36235125)
- the compound inhibits the reaction [Tetradecanoylphorbol Acetate results in increased secretion of TNF protein] (PMID 19135038)
- [the compound metabolite co-treated with bisphenol A] results in increased expression of TNF mRNA (PMID 36235125)
- [the compound co-treated with bisphenol A] results in increased expression of TNFRSF10B mRNA (PMID 36235125)
- [the compound metabolite co-treated with bisphenol A] results in increased expression of TNFRSF10B mRNA (PMID 36235125)
- [the compound co-treated with bisphenol A] results in increased expression of TNFRSF10D mRNA (PMID 36235125)
- [the compound metabolite co-treated with bisphenol A] results in increased expression of TNFRSF10D mRNA (PMID 36235125)
- the compound inhibits the reaction [Hydrogen Peroxide results in increased phosphorylation of and results in increased activity of TP53 protein] (PMID 15795422)
- the compound results in increased expression of and results in increased phosphorylation of TP53 protein (PMID 27838343)
- [Tamoxifen co-treated with the compound] results in increased expression of TP53 mRNA (PMID 30153467)
- [the compound co-treated with bisphenol A] results in increased expression of TP53AIP1 mRNA (PMID 36235125)
- [the compound metabolite co-treated with bisphenol A] results in increased expression of TP53AIP1 mRNA (PMID 36235125)
- [the compound metabolite co-treated with bisphenol A] results in increased expression of TP53BP2 mRNA (PMID 36235125)
- [the compound co-treated with bisphenol A] results in increased expression of TP63 mRNA (PMID 36235125)
- [the compound metabolite co-treated with bisphenol A] results in increased expression of TP63 mRNA (PMID 36235125)
- [the compound co-treated with bisphenol A] results in increased expression of TP73 mRNA (PMID 36235125)
- [the compound metabolite co-treated with bisphenol A] results in increased expression of TP73 mRNA (PMID 36235125)
- [the compound co-treated with bisphenol A] results in increased expression of TRAF2 mRNA (PMID 36235125)
- [the compound metabolite co-treated with bisphenol A] results in increased expression of TRAF2 mRNA (PMID 36235125)
- [the compound co-treated with bisphenol A] results in increased expression of TSC1 mRNA (PMID 36235125)
- UGT1A1 protein results in increased glucuronidation of the compound (PMID 14557274)
- UGT1A10 protein results in increased glucuronidation of the compound (PMID 14557274)
- UGT1A7 protein results in increased glucuronidation of the compound (PMID 14557274)
- UGT1A8 protein results in increased glucuronidation of the compound (PMID 14557274)
- UGT1A9 protein results in increased glucuronidation of the compound (PMID 14557274, 18816295)
- UGT2B15 protein results in increased metabolism of the compound (PMID 7835232)
- UGT2B15 protein SNP results in increased metabolism of the compound (PMID 12386133)
- [the compound co-treated with bisphenol A] results in increased expression of WT1 mRNA (PMID 36235125)
- [the compound metabolite co-treated with bisphenol A] results in increased expression of WT1 mRNA (PMID 36235125)
- [the compound metabolite co-treated with bisphenol A] results in decreased expression of XRCC5 mRNA (PMID 36235125)

Effects on cell and tissue processes:
- the compound inhibits the reaction [Trichloroethylene results in increased apoptotic process], in HaCaT Cells (PMID 25855085)
- the compound results in increased apoptotic process, in MCF-7 Cells (PMID 30153467)
- [Tamoxifen co-treated with the compound] results in increased apoptotic process, in MCF-7 Cells (PMID 30153467)
- the compound inhibits the reaction [Pyruvaldehyde results in decreased ATP biosynthetic process], in Neurons, Cell Line, Tumor (PMID 31254498)
- NFE2L2 protein affects the reaction [the compound inhibits the reaction [Pyruvaldehyde results in decreased ATP biosynthetic process]], in Neurons, Cell Line, Tumor (PMID 31254498)
- the compound inhibits the reaction [Pyruvaldehyde results in decreased ATP hydrolysis activity], in Neurons, Cell Line, Tumor, Mitochondria (PMID 31254498)
- the compound inhibits the reaction [[Paraquat affects ATP metabolic process] which results in decreased abundance of Adenosine Triphosphate], in Neurons, Cell Line, Tumor (PMID 34655599)
- the compound promotes the reaction [[Vehicle Emissions results in increased abundance of Particulate Matter] which results in increased cAMP biosynthetic process], in Lung, Cell Line, Tumor, Intracellular Space (PMID 31301536)
- the compound inhibits the reaction [Paraquat results in increased cell death], in Bronchi, Cell Line, Transformed (PMID 24561720)
- NFE2L2 protein affects the reaction [the compound inhibits the reaction [Paraquat results in increased cell death]], in Bronchi, Cell Line, Transformed (PMID 24561720)
- the compound affects cell growth, in MCF-7 Cells (PMID 30153467)
- [Tamoxifen co-treated with the compound] results in decreased cell growth, in MCF-7 Cells (PMID 30153467)
- the compound inhibits the reaction [Tetradecanoylphorbol Acetate results in increased cell migration], in Liver, Cell Line, Tumor (PMID 25866363)
- the compound results in decreased cell migration, in Astrocytes, Cell Line, Tumor (PMID 30431227)
- [Genistein co-treated with daidzein co-treated with 3,3'-diindolylmethane co-treated with Quercetin co-treated with the compound] results in increased cell population proliferation, in Breast, Cell Line, Tumor (PMID 28855101)
- the compound results in decreased cell population proliferation, in MCF-7 Cells (PMID 24586459)
- the compound results in decreased cell population proliferation, in Breast, Cell Line, Tumor (PMID 28855101)
- the compound inhibits the reaction [[Trichloroethylene affects cellular calcium ion homeostasis] which results in increased abundance of Calcium], in HaCaT Cells, Intracellular Space (PMID 25855085)
- the compound inhibits the reaction [APP protein alternative form results in decreased cellular metabolic process], in PC12 Cells (PMID 31194956)
- the compound inhibits the reaction [Paraquat results in decreased cellular metabolic process], in Neurons, Cell Line, Tumor (PMID 34655599)
- the compound results in decreased cellular metabolic process, in Neurons, Cell Line, Tumor (PMID 34655599)
- the compound inhibits the reaction [Pyruvaldehyde results in increased cellular response to DNA damage stimulus], in Neurons, Cell Line, Tumor (PMID 31254498)
- the compound results in increased cellular response to DNA damage stimulus, in MCF-7 Cells (PMID 30153467)
- NFE2L2 protein affects the reaction [the compound inhibits the reaction [Pyruvaldehyde results in increased cellular response to DNA damage stimulus]], in Neurons, Cell Line, Tumor (PMID 31254498)
- [Tamoxifen co-treated with the compound] results in increased cellular response to DNA damage stimulus, in MCF-7 Cells (PMID 30153467)
- the compound inhibits the reaction [Trichloroethylene results in increased DNA catabolic process, endonucleolytic], in HaCaT Cells (PMID 25855085)
- Buthionine Sulfoximine inhibits the reaction [the compound results in increased glutathione biosynthetic process], in Neurons, Cell Line, Tumor (PMID 31254498)
- the compound results in increased glutathione biosynthetic process, in Neurons, Cell Line, Tumor (PMID 31254498)
- NFE2L2 protein affects the reaction [the compound results in increased glutathione biosynthetic process], in Neurons, Cell Line, Tumor (PMID 31254498)
- bisphenol A inhibits the reaction [the compound results in increased glutathione metabolic process], in HT29 Cells (PMID 36235125)
- bisphenol A inhibits the reaction [[the compound results in increased glutathione metabolic process] which results in decreased abundance of Glutathione], in HT29 Cells (PMID 36235125)
- the compound inhibits the reaction [[Trichloroethylene affects glutathione metabolic process] which results in decreased abundance of Glutathione], in HaCaT Cells (PMID 25855085)
- the compound promotes the reaction [bisphenol A results in increased glutathione metabolic process], in HT29 Cells (PMID 36235125)
- the compound promotes the reaction [[bisphenol A results in increased glutathione metabolic process] which results in decreased abundance of Glutathione], in HT29 Cells (PMID 36235125)
- the compound results in increased glutathione metabolic process, in HT29 Cells (PMID 36235125)
- [the compound results in increased glutathione metabolic process] which results in decreased abundance of Glutathione, in HT29 Cells (PMID 36235125)
- the compound inhibits the reaction [Pyruvaldehyde results in increased hydrogen peroxide biosynthetic process], in Neurons, Cell Line, Tumor (PMID 31254498)
- the compound inhibits the reaction [Trichloroethylene results in increased lactate dehydrogenase activity], in HaCaT Cells, Extracellular Fluid (PMID 25855085)
- the compound affects the reaction [Glucose promotes the reaction [Copper Sulfate results in increased lipid catabolic process]], in Plasma (PMID 19489629)
- the compound inhibits the reaction [Pyruvaldehyde results in increased lipid catabolic process], in Neurons, Cell Line, Tumor, Mitochondrial Membranes (PMID 31254498)
- the compound affects the reaction [Glucose promotes the reaction [Copper Sulfate results in increased low-density lipoprotein particle remodeling]], in Plasma (PMID 19489629)
- the compound inhibits the reaction [[Trichloroethylene affects regulation of mitochondrial membrane potential] which results in decreased membrane depolarization], in HaCaT Cells, Mitochondria (PMID 25855085)
- the compound inhibits the reaction [Trichloroethylene results in increased membrane depolarization], in HaCaT Cells, Mitochondria (PMID 25855085)
- the compound inhibits the reaction [Paraquat results in increased mitochondrial depolarization], in Neurons, Cell Line, Tumor, Mitochondria (PMID 34655599)
- the compound results in increased mitochondrial depolarization, in Neurons, Cell Line, Tumor, Mitochondria (PMID 34655599)
- the compound inhibits the reaction [Pyruvaldehyde results in decreased NADH dehydrogenase (ubiquinone) activity], in Neurons, Cell Line, Tumor, Mitochondria (PMID 31254498)
- the compound inhibits the reaction [Trichloroethylene results in increased negative regulation of cell cycle], in HaCaT Cells (PMID 25855085)
- the compound metabolite results in increased negative regulation of cellular metabolic process, in HT29 Cells (PMID 36235125)
- the compound results in increased negative regulation of cellular metabolic process, in HT29 Cells (PMID 36235125)
- [the compound co-treated with Tamoxifen] results in increased negative regulation of mitotic cell cycle, in MCF-7 Cells (PMID 30153467)
- the compound results in increased negative regulation of mitotic cell cycle, in MCF-7 Cells (PMID 30153467)
- the compound inhibits the reaction [Pyruvaldehyde results in increased nitric oxide biosynthetic process], in Neurons, Cell Line, Tumor (PMID 31254498)
- the compound results in decreased oxidative demethylation, in Sf9 Cells, Microsomes (PMID 33007396)
- [the compound results in decreased oxidative demethylation] which results in decreased methylation of 7-methoxy-4-trifluoromethylcoumarin, in Sf9 Cells, Microsomes (PMID 33007396)
- the compound metabolite results in increased positive regulation of apoptotic process, in HT29 Cells (PMID 36235125)
- the compound results in increased positive regulation of apoptotic process, in Pancreas, Cell Line, Tumor (PMID 27838343)
- the compound results in increased positive regulation of apoptotic process, in HT29 Cells (PMID 36235125)
- the compound results in decreased positive regulation of cell migration, in Neuroglia, Cell Line, Tumor (PMID 27468969)
- the compound results in decreased positive regulation of cell population proliferation, in Pancreas, Cell Line, Tumor (PMID 27838343)
- bisphenol A promotes the reaction [the compound metabolite results in increased positive regulation of cytolysis], in HT29 Cells (PMID 36235125)
- the compound inhibits the reaction [bisphenol A results in increased positive regulation of cytolysis], in HT29 Cells (PMID 36235125)
- the compound metabolite results in increased positive regulation of cytolysis, in HT29 Cells (PMID 36235125)
- the compound results in increased positive regulation of cytolysis, in HT29 Cells (PMID 36235125)
- the compound results in increased positive regulation of p38MAPK cascade, in Pancreas, Cell Line, Tumor (PMID 27838343)
- Acetylcysteine inhibits the reaction [the compound results in increased positive regulation of reactive oxygen species biosynthetic process], in Pancreas, Cell Line, Tumor (PMID 27838343)
- the compound results in increased positive regulation of reactive oxygen species biosynthetic process, in Pancreas, Cell Line, Tumor (PMID 27838343)
- the compound results in decreased positive regulation of stem cell population maintenance, in Neuroglia, Cell Line, Tumor (PMID 27468969)
- the compound results in decreased positive regulation of stem cell proliferation, in Neuroglia, Cell Line, Tumor (PMID 27468969)
- the compound metabolite results in increased positive regulation of superoxide dismutase activity, in HT29 Cells (PMID 36235125)
- the compound inhibits the reaction [[[Vehicle Emissions results in increased abundance of Particulate Matter] which results in decreased protein insertion into plasma membrane] which affects the localization of CFTR protein], in Lung, Cell Line, Tumor (PMID 31301536)
- the compound inhibits the reaction [Trichloroethylene results in increased protein kinase C activity], in HaCaT Cells (PMID 25855085)
- the compound inhibits the reaction [Pyruvaldehyde results in increased protein oxidation], in Neurons, Cell Line, Tumor, Mitochondrial Membranes (PMID 31254498)
- the compound inhibits the reaction [[Vehicle Emissions results in increased abundance of Particulate Matter] which results in increased protein secretion], in Lung, Cell Line, Tumor (PMID 31301536)
- the compound inhibits the reaction [[Trichloroethylene affects reactive nitrogen species metabolic process] which results in increased abundance of Nitrites], in HaCaT Cells, Extracellular Fluid (PMID 25855085)
- the compound inhibits the reaction [Paraquat results in increased reactive oxygen species biosynthetic process], in Bronchi, Cell Line, Transformed (PMID 24561720)
- the compound inhibits the reaction [Pyruvaldehyde results in increased reactive oxygen species biosynthetic process], in Neurons, Cell Line, Tumor (PMID 31254498)
- the compound results in decreased reactive oxygen species biosynthetic process, in Hep G2 Cells (PMID 19958256)
- the compound results in increased reactive oxygen species biosynthetic process, in MCF-7 Cells (PMID 30153467)
- [Tamoxifen co-treated with the compound] results in increased reactive oxygen species biosynthetic process, in MCF-7 Cells (PMID 30153467)
- the compound affects reactive oxygen species metabolic process, in Neurons, Cell Line, Tumor, Intracellular Space (PMID 34655599)
- [the compound affects reactive oxygen species metabolic process] which results in increased abundance of the compound, in Neurons, Cell Line, Tumor, Intracellular Space (PMID 34655599)
- the compound inhibits the reaction [[Paraquat affects reactive oxygen species metabolic process] which results in increased abundance of Reactive Oxygen Species], in Neurons, Cell Line, Tumor, Intracellular Space (PMID 34655599)
- the compound inhibits the reaction [[Trichloroethylene affects reactive oxygen species metabolic process] which results in increased abundance of Reactive Oxygen Species], in HaCaT Cells (PMID 25855085)
- the compound inhibits the reaction [[Trichloroethylene affects reactive oxygen species metabolic process] which results in increased abundance of Reactive Oxygen Species], in HaCaT Cells, Intracellular Space (PMID 25855085)
- the compound results in increased regulation of MAPK cascade, in MCF-7 Cells (PMID 24586459)
- Buthionine Sulfoximine inhibits the reaction [the compound inhibits the reaction [Pyruvaldehyde affects regulation of mitochondrial membrane potential]], in Neurons, Cell Line, Tumor, Mitochondrial Membranes (PMID 31254498)
- the compound inhibits the reaction [Pyruvaldehyde affects regulation of mitochondrial membrane potential], in Neurons, Cell Line, Tumor, Mitochondrial Membranes (PMID 31254498)
- NFE2L2 protein affects the reaction [the compound inhibits the reaction [Pyruvaldehyde affects regulation of mitochondrial membrane potential]], in Neurons, Cell Line, Tumor, Mitochondrial Membranes (PMID 31254498)
- the compound inhibits the reaction [Pyruvaldehyde results in increased release of cytochrome c from mitochondria], in Neurons, Cell Line, Tumor, Cytosol (PMID 31254498)
- the compound inhibits the reaction [Pyruvaldehyde results in increased superoxide anion generation], in Neurons, Cell Line, Tumor, Mitochondria (PMID 31254498)
- the compound inhibits the reaction [Trichloroethylene results in decreased superoxide dismutase activity], in HaCaT Cells (PMID 25855085)
- the compound affects the reaction [[Copper Sulfate co-treated with Glucose] results in increased vitamin E metabolic process], in Plasma (PMID 19489629)
- the compound results in decreased wound healing, spreading of cells, in MCF-7 Cells (PMID 30153467)

Compound: naringenin (MeSH C005273)
